# PAK3 (p21 (RAC1) activated kinase 3)

Organism: Gallus gallus
Source: Phospho.ELM

Substrates and sites (1):
- CALD1 (caldesmon 1): S672 VPAEGVRNIKSMWEKGNVFSS; S702 ETAGLKVGVSSRINEWLTKTP; PMID 10636898
